# ydfHI

Organism: Bacillus subtilis 168
Source: DBTBS 4.1

Genes
Genes Synonyms Direction Genome position Function COG ID
ydfH
+ 587744..588967 COG4585T
ydfI
+ 588960..589601 COG2197TK

Operon evidence: Northern blotting (2.0-2.1 kb transcript)
Reference: Serizawa M, et al. (2005)

Promoters

No Data

Terminator

Terminator sequence Absolute position Position from stop codon Free energy [kcal/mol] Downstream of
TGAAAATTGCCCAAACGTACATGCCCGAATGTACGTTTTTTTCATTTCAT
               >>>>>>>      <<<<<<<
589627..589646
26..45
-9.6
ydfI
